Relations of Homo sapiens SYT10 in Comparative Toxicogenomics Database, through Pathway Commons
Pathway Commons computed the links between genes from records about chemicals. Many just mean that two genes share a chemical or a treatment in the cited papers.

SYT10 is affected by CGP 52608 [PMID 28238834]; benzo[a]pyrene [PMID 22316170, 27901495]; caffeine [PMID 35940281]; ethanol [PMID 30319688, 31059573].
SYT10 is in a complex with RORA.